Pseudomonas phage exodeoxyribonuclease
KEGG ortholog K27530
